Organism: Methylobacillus flagellatus (strain ATCC 51484 / DSM 6875 / VKM B-1610 / KT)

Sub-pathway: phosphatidylethanolamine from CDP-diacylglycerol
Step 2 of 2: Phosphatidylserine decarboxylase proenzyme, gene psd (Mfla_2122), UniProt Q1GZE8, EC 4.1.1.65
  a 1,2-diacyl-sn-glycero-3-phospho-L-serine + H(+) = a 1,2-diacyl-sn-glycero-3-phosphoethanolamine + CO2 [RHEA:20828]
  Cofactors: pyruvate
  Location: Cell membrane; Peripheral membrane protein
  Function: Catalyzes the formation of phosphatidylethanolamine (PtdEtn) from phosphatidylserine (PtdSer).
  Evidence for the pathway: by sequence model

Pathway: phosphatidylethanolamine biosynthesis (phospholipid metabolism) in Methylobacillus flagellatus (strain ATCC 51484 / DSM 6875 / VKM B-1610 / KT).
